hydroxyitraconazole
Homo sapiens, Comparative Toxicogenomics Database, MeSH C084794

Hydroxyitraconazole results in decreased activity of protein:
- HSD11B2 (PMID 28131847)
- NR1I2 (PMID 17438109)

Interactions in context:
- hydroxyitraconazole binds to and results in decreased activity of CYP11B1 protein (PMID 31982514)
- hydroxyitraconazole binds to and results in decreased activity of CYP11B2 protein (PMID 31982514)
- hydroxyitraconazole inhibits the reaction [Rifampin results in increased activity of NR1I2 protein] (PMID 17438109)
